MEC1 (SGD:S000000340)
GO-CAM causal activity model. Organism: Saccharomyces cerevisiae S288C.

Annotated activities:
- MEC1 acts in telomere maintenance via recombination [genetic interaction: PMID 17202155]
- MEC1 acts in reciprocal meiotic recombination [mutant phenotype: PMID 10511543]
- MEC1 acts in positive regulation of DNA-templated DNA replication [mutant phenotype: PMID 23307868]
- MEC1 acts in DNA recombination [mutant phenotype: PMID 10511543]
- MEC1 acts in regulation of termination of RNA polymerase II transcription [mutant phenotype: PMID 41062571]
- MEC1 acts in telomere maintenance [direct assay: PMID 15721260]
- MEC1 acts in DNA replication [mutant phenotype: PMID 10511542]
- MEC1 acts in signal transduction in response to DNA damage [mutant phenotype: PMID 17693258]
- MEC1 has protein kinase activity; input DNA2 [genetic interaction: PMID 21841787]
- MEC1 has protein kinase activity [direct assay: PMID 11095737]
Other statements:
- MEC1 (located in mitochondrion) [high throughput direct assay: PMID 14576278]
- MEC1 (located in nucleus) [direct assay: PMID 23934994]